MNXR158837: HMR 6844

Reaction: adenosine 3',5'-bisphosphate + 3,5-Diiodo-L-Thyronine 4-O-Sulfate + H(+) = 3'-phosphoadenylyl sulfate + 3',5'-diiodo-L-thyronine
Mass and charge balanced.
Compounds:
- adenosine 3',5'-bisphosphate (MNXM1103458; chebi:58343), C10H11N5O10P2, charge -4, SMILES NC1=NC=NC2=C1N=CN2[C@@H]1O[C@H](COP(=O)([O-])[O-])[C@@H](OP(=O)([O-])[O-])[C@H]1O
- 3,5-Diiodo-L-Thyronine 4-O-Sulfate (MNXM150744; biggM:CE2873), C15H12I2NO7S, charge -1, SMILES [NH3+][C@H](CC1=CC=C(OC2=CC(I)=C(OS(=O)(=O)[O-])C(I)=C2)C=C1)C(=O)[O-]
- H(+) (MNXM1; mnx:PROTON), H, charge 1, SMILES [H+]
- 3'-phosphoadenylyl sulfate (MNXM1104555; chebi:58339), C10H11N5O13P2S, charge -4, SMILES NC1=NC=NC2=C1N=CN2[C@@H]1O[C@H](COP(=O)([O-])OS(=O)(=O)[O-])[C@@H](OP(=O)([O-])[O-])[C@H]1O
- 3',5'-diiodo-L-thyronine (MNXM741805; biggM:CE2872), C15H13I2NO4, charge 0, SMILES [NH3+][C@H](CC1=CC=C(OC2=CC(I)=C(O)C(I)=C2)C=C1)C(=O)[O-]

The same reaction in each source database:
- BiGG HMR_6844 (HMR 6844): H+ + Adenosine 3',5'-bisphosphate + 3,5-Diiodo-L-Thyronine 4-O-Sulfate = 3'-Phosphoadenylyl sulfate + 3',5'-diiodo-L-thyronine
- VMH HMR_6844: Phosphoadenosine phosphosulfate + 3,5-diiodo-L-thyronine => h + adenosine 3,5-bismonophosphate(4-) + 3,5-diiodo-L-thyronine 4-O-sulfate
